Kinase or kinase group: ATR (ATR checkpoint kinase)
Organism: Homo sapiens
Source: Phospho.ELM

Substrates and sites (6):
- BRCA1 (BRCA1 DNA repair associated): S1423 ELEAVLEQHGSQPSNSYPSII; S1457 QSTSEKAVLTSQKSSEYPISQ; S1524 SGSLQNRNYPSQEELIKVVDV; PMID 11278964, 11114888
- ATRIP (ATR interacting protein): S68 DDLEELDTLASQALSQCPAAA; S72 ELDTLASQALSQCPAAARDVS; PMID 15451423
- MDM2 (MDM2 proto-oncogene): S407 PSTSSSIIYSSQEDVKEFERE; PMID 14654783
- CHEK1 (checkpoint kinase 1): S317 SSEENVKYSSSQPEPRTGLSL; S345 IDKLVQGISFSQPTCPDHMLL; PMID 11390642, 10859164, 15533933
- CREB1 (cAMP responsive element binding protein 1): S121 SQESVDSVTDSQKRREILSRR; PMID 15073328, 16293623
- E2F1 (E2F transcription factor 1): S31 GAGALRLLDSSQIVIISAAQD; PMID 11459832
